Relations of Homo sapiens RPL6P27 in Comparative Toxicogenomics Database, through Pathway Commons
This database curates links between chemicals and genes. Its gene-to-gene pairs are inferred by rule, often only because both genes are linked to the same chemical, so the cited papers may not show a direct effect.

RPL6P27 has its expression controlled by NAT10 [PMID 35877022].
RPL6P27 is affected by chloropicrin [PMID 26352163]; ethanol [PMID 29432896]; isobutanol [PMID 29432896].